GDP-alpha-D-rhamnose + N-acetyl-alpha-D-glucosaminyl-di-trans,octa-cis-undecaprenyl diphosphate = alpha-D-rhamnosyl-(1->3)-N-acetyl-alpha-D-glucosaminyl-1-diphospho-di-trans,octa-cis-undecaprenol + GDP + H(+)
Rhea reaction RHEA:66500

Left side:
- GDP-alpha-D-rhamnose [GDP-6-deoxy-α-D-mannose(2−)]: CHEBI:58224; formula C16H23N5O15P2, charge -2; SMILES C[C@H]1O[C@H](OP(=O)([O-])OP(=O)([O-])OC[C@H]2O[C@@H](n3cnc4c(=O)[nH]c(N)nc43)[C@H](O)[C@@H]2O)[C@@H](O)[C@@H](O)[C@@H]1O
- N-acetyl-alpha-D-glucosaminyl-di-trans,octa-cis-undecaprenyl diphosphate [N-acetyl-α-D-glucosaminyl-1-diphospho-ditrans,polycis-undecaprenol(2−)]: CHEBI:62959; formula C63H103NO12P2, charge -2; SMILES CC(=O)N[C@H]1[C@@H](OP(=O)([O-])OP(=O)([O-])OC/C=C(/C)CC/C=C(/C)CC/C=C(/C)CC/C=C(/C)CC/C=C(/C)CC/C=C(/C)CC/C=C(/C)CC/C=C(/C)CC/C=C(\C)CC/C=C(\C)CCC=C(C)C)O[C@H](CO)[C@@H](O)[C@@H]1O
Right side:
- alpha-D-rhamnosyl-(1->3)-N-acetyl-alpha-D-glucosaminyl-1-diphospho-di-trans,octa-cis-undecaprenol [α-D-rhamnosyl-(1→3)-N-acetyl-α-D-glucosaminyl-1-diphospho-ditrans,octacis-undecaprenol(2−)]: CHEBI:167141; formula C69H113NO16P2, charge -2; SMILES CC(=O)N[C@H]1[C@@H](OP(=O)([O-])OP(=O)([O-])OC/C=C(/C)CC/C=C(/C)CC/C=C(/C)CC/C=C(/C)CC/C=C(/C)CC/C=C(/C)CC/C=C(/C)CC/C=C(/C)CC/C=C(\C)CC/C=C(\C)CCC=C(C)C)O[C@H](CO)[C@@H](O)[C@@H]1O[C@H]1O[C@H](C)[C@@H](O)[C@H](O)[C@@H]1O
- GDP [GDP(3−)]: CHEBI:58189; formula C10H12N5O11P2, charge -3; SMILES Nc1nc2c(ncn2[C@@H]2O[C@H](COP(=O)([O-])OP(=O)([O-])[O-])[C@@H](O)[C@H]2O)c(=O)[nH]1
- H(+) [hydron]: CHEBI:15378; formula H, charge 1; SMILES [H+]
Reaction SMILES (left to right): C[C@H]1O[C@H](OP(=O)([O-])OP(=O)([O-])OC[C@H]2O[C@@H](N3C=NC4=C3N=C(N)NC4=O)[C@H](O)[C@@H]2O)[C@@H](O)[C@@H](O)[C@@H]1O.CC(=O)N[C@H]1[C@@H](OP(=O)([O-])OP(=O)([O-])OC/C=C(/C)CC/C=C(/C)CC/C=C(/C)CC/C=C(/C)CC/C=C(/C)CC/C=C(/C)CC/C=C(/C)CC/C=C(/C)CC/C=C(\C)CC/C=C(\C)CCC=C(C)C)O[C@H](CO)[C@@H](O)[C@@H]1O>>CC(=O)N[C@H]1[C@@H](OP(=O)([O-])OP(=O)([O-])OC/C=C(/C)CC/C=C(/C)CC/C=C(/C)CC/C=C(/C)CC/C=C(/C)CC/C=C(/C)CC/C=C(/C)CC/C=C(/C)CC/C=C(\C)CC/C=C(\C)CCC=C(C)C)O[C@H](CO)[C@@H](O)[C@@H]1O[C@H]1O[C@H](C)[C@@H](O)[C@H](O)[C@@H]1O.NC1=NC2=C(N=CN2[C@@H]2O[C@H](COP(=O)([O-])OP(=O)([O-])[O-])[C@@H](O)[C@H]2O)C(=O)N1.[H+]
Status: approved, chemically balanced.

Enzymes curated in Swiss-Prot (1 proteins, 1 organisms):
- Pseudomonas aeruginosa (strain ATCC 15692 / DSM 22644 / CIP 104116 / JCM 14847 / LMG 12228 / 1C / PRS 101 / PAO1): wbpZ, D-rhamnosyltransferase WbpZ (Q9HTC0; experimental; PMID:25845842)

Literature: PMID:25845842
